Impaired ovulation
Key event 1695, AOP-Wiki

Level of organisation: Organ
Organ: female gonad
Component: process ovulation (GO:0030728), object Ovum (FMA:67343), action decreased
Upstream events: Reduction, progesterone uptake, decresed maturation; Decreased, LH Surge
Downstream events: Decrease of egg production and cummulative fecundity; Increased plasma estradiol to progesterone ratio (estrogen dominance/unopposed estrogen)
Taxa (evidence): mammals
Life stages: Adults
Sex: Female

Part of:
- Luteinizing hormone receptor antagonism leading to reproductive dysfunction (AOP 309, as key event)
- Decreased, GnRH pulsatility/release leading to estradiol availability, increased via impaired ovulation (AOP 566, as key event)

How it is measured or detected:
For rodent studies, a few methods of measurement of ovulation are available.
Vaginal cytology is a method to assess the stage in the estrous cycle. This is done by flushing the vagina or collecting a vaginal swab followed by staining to observe cytology and determine the stage.
Another determinant of ovulation is the presence of corpus lutea. After sacrifice of the female mouse or rat, sections of the reproductive organs are stained, and histological examination is performed to count and identify corpus luteum.
Finally, the most direct method is the flushing of the oviduct. Once the estrous stage is determined, female mice can be placed in presence of males to induce ovulation. This is determined the next morning due to the presence of a vaginal plug. The mice are then euthanized, and the oviducts are flushed. The number of ova (mature oocytes) are counted to determine the quality of ovulation. The number of females that have ova in the oviduct is an additional measurement that may be taken into account (Ajayi and Akhigbe, 2020; Byers et al., 2012; Caligioni, 2009).
Regarding in vitro studies, involving human or rat granulosa cells for example, ovulation is not measured the same way since it does not occur in these systems. However, mRNA expression and profiles of ovulation markers can be investigated. Certain genes are overexpressed during ovulation and are considered markers of ovulation, such as AREG and EREG, shown in many studies (Fa et al., 2013; Pogrmic-Majkic et al., 2018).

Taxonomic applicability:
While in many species, ovulation is dependent on LH surge, some species differences exist in regulation of this process. Ovulation is applicable to females starting from puberty and during adult life.

References:
Ajayi AF and Akhigbe RE, 2020. Staging of the estrous cycle and induction of estrus in experimental rodents: an update. Fertil Res Pract, 6:5. doi: 10.1186/s40738-020-00074-3
Byers SL, Wiles MV, Dunn SL and Taft RA, 2012. Mouse estrous cycle identification tool and images. PLoS One, 7:e35538. doi: 10.1371/journal.pone.0035538
Caligioni CS, 2009. Assessing reproductive status/stages in mice. Curr Protoc Neurosci, Appendix 4:Appendix 4I. doi: 10.1002/0471142301.nsa04is48
Fa S, Pogrmic-Majkic K, Samardzija D, Glisic B, Kaisarevic S, Kovacevic R and Andric N, 2013. Involvement of ERK1/2 signaling pathway in atrazine action on FSH-stimulated LHR and CYP19A1 expression in rat granulosa cells. Toxicol Appl Pharmacol, 270:1-8. doi: 10.1016/j.taap.2013.03.031
Pogrmic-Majkic K, Samardzija D, Stojkov-Mimic N, Vukosavljevic J, Trninic-Pjevic A, Kopitovic V and Andric N, 2018. Atrazine suppresses FSH-induced steroidogenesis and LH-dependent expression of ovulatory genes through PDE-cAMP signaling pathway in human cumulus granulosa cells. Mol Cell Endocrinol, 461:79-88. doi: 10.1016/j.mce.2017.08.015